RHEA:46752: 5beta-cholestane-3alpha,7alpha-diol 12alpha-hydroxylase

Enzyme classification: EC 1.14.14.139, 5beta-cholestane-3alpha,7alpha-diol 12alpha-hydroxylase
Equation: 7alpha-hydroxycholest-4-en-3-one + reduced [NADPH--hemoprotein reductase] + O2 = 7alpha,12alpha-dihydroxycholest-4-en-3-one + oxidized [NADPH--hemoprotein reductase] + H2O + H(+)
Left side:
- 7alpha-hydroxycholest-4-en-3-one [7α-hydroxycholest-4-en-3-one]: CHEBI:17899; formula C27H44O2, charge 0; SMILES CC(C)CCC[C@@H](C)[C@H]1CC[C@H]2[C@@H]3[C@H](O)CC4=CC(=O)CC[C@]4(C)[C@H]3CC[C@]12C
- reduced [NADPH--hemoprotein reductase]: GENERIC:11964; reactive part FMNH2 (CHEBI:57618)
- O2 [dioxygen]: CHEBI:15379; formula O2, charge 0; SMILES O=O
Right side:
- 7alpha,12alpha-dihydroxycholest-4-en-3-one [7α,12α-dihydroxycholest-4-en-3-one]: CHEBI:28477; formula C27H44O3, charge 0; SMILES CC(C)CCC[C@@H](C)[C@H]1CC[C@H]2[C@@H]3[C@H](O)CC4=CC(=O)CC[C@]4(C)[C@H]3C[C@H](O)[C@]12C
- oxidized [NADPH--hemoprotein reductase]: GENERIC:11965; reactive part FMN (CHEBI:58210)
- H2O [water]: CHEBI:15377; formula H2O, charge 0; SMILES O
- H(+) [hydron]: CHEBI:15378; formula H, charge 1; SMILES [H+]
Reaction SMILES (left to right): [H][C@]12CC[C@@]3(C)[C@@]([H])(CC[C@]3([H])[C@H](C)CCCC(C)C)[C@]1([H])[C@H](O)C/C1=C/C(=O)CC[C@@]12C.CC1=C(C)C=C2C(=C1)NC1=C(NC(=O)NC1=O)N2C[C@H](O)[C@H](O)[C@H](O)COP(=O)([O-])[O-].O=O>>[H][C@@]12CC[C@]([H])([C@H](C)CCCC(C)C)[C@@]1(C)[C@@H](O)C[C@@]1([H])[C@@]2([H])[C@H](O)C/C2=C/C(=O)CC[C@@]21C.CC1=C(C)C=C2C(=C1)/N=C1/C(=O)[N-]C(=O)N=C1N2C[C@H](O)[C@H](O)[C@H](O)COP(=O)([O-])[O-].[H]O[H].[H+]
Status: approved, chemically balanced.
Gene Ontology function: GO:0008397 sterol 12-alpha-hydroxylase activity
Cross-references: MetaCyc 1.14.13.95-RXN; KEGG R04826

Enzymes curated in Swiss-Prot (4 proteins, 4 organisms):
- Homo sapiens (Human): CYP8B1, 7-alpha-hydroxycholest-4-en-3-one 12-alpha-hydroxylase (Q9UNU6; physiological direction left-to-right; experimental; PMID:10051404, PMID:39214664)
- Oryctolagus cuniculus (Rabbit): CYP8B1, 7-alpha-hydroxycholest-4-en-3-one 12-alpha-hydroxylase (O02766; physiological direction left-to-right; experimental; PMID:1400444, PMID:8943286)
- Sus scrofa (Pig): CYP8B1, 5-beta-cholestane-3-alpha,7-alpha-diol 12-alpha-hydroxylase (Q7YRB2; physiological direction left-to-right; experimental; PMID:14643796)
- Mus musculus (Mouse): Cyp8b1, 7-alpha-hydroxycholest-4-en-3-one 12-alpha-hydroxylase (O88962; physiological direction left-to-right; by similarity)

Literature: PMID:10051404, PMID:8943286, PMID:1400444, PMID:39214664, PMID:12543708
